# DAPP1
Organism: Homo sapiens
Identifier: Q9UN19
Protein name: Dual adapter for phosphotyrosine and 3-phosphotyrosine and 3-phosphoinositide

Regulation collected from pathway and interaction resources:
1. SRC (Proto-oncogene tyrosine-protein kinase Src) activates DAPP1 [HPRD, HPRD-phos, NCI-PID, NetworKIN, PhosphoPoint, PhosphoSite, SIGNOR, Wang, iPTMnet, phosphoELM; PMID 10880360, 17389395, 19901323, 11524430, 17570479, 10770799, 11102801, 15494510, 14688341]
2. LCK (Tyrosine-protein kinase Lck) activates DAPP1 [HPRD, HPRD-phos, NCI-PID, PhosphoPoint, PhosphoSite, SIGNOR, Wang, iPTMnet, phosphoELM; PMID 10880360, 17389395, 19901323, 11524430, 10770799, 11102801, 14688341]
3. LYN (Tyrosine-protein kinase Lyn) activates DAPP1 [HPRD, HPRD-phos, KEGG, NCI-PID, PhosphoPoint, PhosphoSite, SIGNOR, Wang, iPTMnet, phosphoELM; PMID 10880360, 17389395, 19901323, 11524430, 10770799, 11102801, 14688341]
4. BTK (Tyrosine-protein kinase BTK) activates DAPP1 [HPRD, HPRD-phos, PhosphoPoint, PhosphoSite, SIGNOR, iPTMnet, phosphoELM; PMID 10880360, 17389395, 19901323, 11524430]
5. BLK (Tyrosine-protein kinase Blk) activates DAPP1 [NCI-PID, Wang; PMID 10770799, 11102801, 14688341]
6. FGR (Tyrosine-protein kinase Fgr) activates DAPP1 [NCI-PID, Wang; PMID 10770799, 11102801, 14688341]
7. FYN (Tyrosine-protein kinase Fyn) activates DAPP1 [NCI-PID, Wang; PMID 10770799, 11102801, 14688341]
8. HCK (Tyrosine-protein kinase HCK) activates DAPP1 [NCI-PID, Wang; PMID 10770799, 11102801, 14688341]
9. YES1 (Tyrosine-protein kinase Yes) activates DAPP1 [NCI-PID, Wang; PMID 10770799, 11102801, 14688341]
10. ERBB3 (Receptor tyrosine-protein kinase erbB-3) acts on DAPP1 [DOMINO, PhosphoPoint, SPIKE; PMID 16273093]
11. MAP4K1 (Mitogen-activated protein kinase kinase kinase kinase 1) acts on DAPP1 [HPRD, NetPath, PhosphoPoint, SPIKE, Wang; PMID 14563325]
12. Signalling regulators without a cited paper, each activates DAPP1: PIK3CA, PIK3R1 [Wang]
13. Phosphorylation at Tyr139 by SRC [HPRD, KEA, NCI-PID, PhosphoSite, SIGNOR, phosphoELM; PMID 10880360, 17389395, 19901323, 11524430, 17570479, 10770799, 11102801, 14688341]; LCK [HPRD, KEA, NCI-PID, PhosphoSite, SIGNOR, phosphoELM; PMID 10880360, 17389395, 19901323, 11524430, 10770799, 11102801, 14688341]; LYN [HPRD, KEA, NCI-PID, PhosphoSite, SIGNOR, phosphoELM; PMID 10880360, 17389395, 19901323, 11524430, 10770799, 11102801, 14688341]; BTK [HPRD, KEA, PhosphoSite, SIGNOR, phosphoELM; PMID 10880360, 17389395, 19901323, 11524430]
14. Binding partners, no direction known: FXN [HuRI, IntAct; PMID 32296183, 32814053]; PLCG1 [HPRD, NetPath, SPIKE, Wang; PMID 10770799]; PLCG2 [HPRD, NetPath, SPIKE, Wang; PMID 10770799]

Intercellular roles and location: intracellular
NetPath pathways: B cell receptor (BCR); Epidermal growth factor receptor (EGFR); Thymic stromal lymphopoietin (TSLP)